Type: peptide

Targets:
- NPS receptor [Npsr1] (antagonist; pA2 7.2; rat; PMID 22342393)
- NPS receptor [Npsr1] (antagonist, selective; pA2 7.1; mouse; PMID 19473027)

Ligand: [tBu-D-Gly5]NPS